GAD1: pathway-derived functional interactions
Reactome functional interaction network. Organism: Homo sapiens.

GAD1 acts on [catalysis, same complex, shared input] CPLX1, RIMS1, SNAP25, STX1A, STXBP1.
GAD1 is functionally linked, without direction, to [same complex] DNAJC5, GAD2, HSPA8, RAB3A, SLC32A1, SYT1, VAMP2.